A KEGG ortholog group

Functional classification
KEGG Orthology (KO) > Brite Hierarchies > Protein families: signaling and cellular processes > Domain-containing proteins not elsewhere classified
Domain-containing proteins not elsewhere classified > Fibronectin (FN) domain-containing proteins > Fibronectin type III domain-containing proteins

Name of this ortholog: phytanoyl-CoA hydroxylate-interacting protein
KEGG ortholog K24497
Symbol: PHYHIP

Genes in model organisms
Homo sapiens (human): PHYHIPL, PHYHIP
Mus musculus (house mouse): Phyhip, Phyhipl
Rattus norvegicus (rat): Phyhipl
Danio rerio (zebrafish): phyhiplb

References
Lee ZH et al. Identification of a brain specific protein that associates with a refsum disease gene product, phytanoyl-CoA alpha-hydroxylase. Brain Res Mol Brain Res 75:237-47 (2000) PMID:10686344
